MNXR100851: Inosine transport in via sodium symport

Reaction: inosine [side 1] + Na(+) [side 1] = inosine [side 2] + Na(+) [side 2]
Mass and charge balanced. Transport between compartments.

The same reaction in each source database:
- BiGG INSt4 (Inosine transport in via sodium symport): Inosine [cytosol] + Sodium [cytosol] = Inosine [extracellular] + Sodium [extracellular]
- Rhea 69931: inosine(out) + Na(+)(out) = inosine(in) + Na(+)(in)
- VMH INSt4: Sodium [extracellular] + Inosine [extracellular] => Sodium [cytosol] + Inosine [cytosol]
